Caption: Synthesis of styrene–maleic acid copolymer (SMA)-conjugated pirarubicin (THP) (SMA-THP conjugate). Chemical structures and conjugation pathway. DMF, N,N-dimethylformamide.
Paper: Synthesis and therapeutic effect of styrene–maleic acid copolymer-conjugated pirarubicin. Kenji Tsukigawa, et al. Cancer Sci. 2015 Mar;106(3):270-278. PMC4376435, F1
Pathway figure: Synthesis of styrene–maleic acid copolymer (SMA)-conjugated pirarubicin (THP) (SMA-THP conjugate)
